Organism: Brucella canis (strain ATCC 23365 / NCTC 10854 / RM-666)

Sub-pathway: O-acetyl-L-homoserine from L-homoserine
Step 1 of 1: Homoserine O-acetyltransferase, gene metAA (BCAN_B0488), UniProt A9MBD0, EC 2.3.1.31
  L-homoserine + acetyl-CoA = O-acetyl-L-homoserine + CoA [RHEA:13701]
  Location: Cytoplasm
  Evidence for the pathway: by sequence model

Pathway: L-methionine biosynthesis via de novo pathway (amino-acid biosynthesis) in Brucella canis (strain ATCC 23365 / NCTC 10854 / RM-666).
